Reaction: phosphatidylcholine(1+) + H2O = R total 2 position + 1-Eicosapentenoylglycerophosphocholine (Delta 5, 8, 11, 14, 17), Sn1-Lpc (20:5)
Not balanced or not checked.
Compounds:
- phosphatidylcholine(1+) (MNXM726687; chebi:49183), C10H19NO8P*2, charge 1, SMILES [*]C(=O)OCC(COP(=O)(O)OCC[N+](C)(C)C)OC([*])=O
- H2O (WATER; mnx:WATER), H2O, charge 0, SMILES [H]O[H]
- R total 2 position (MNXM739609; biggM:Rtotal2), CO2*, charge -1, SMILES [*]C(=O)[O-]
- 1-Eicosapentenoylglycerophosphocholine (Delta 5, 8, 11, 14, 17), Sn1-Lpc (20:5) (MNXM744814; biggM:pcholn205_hs), C28H49NO7P, charge 1, SMILES CC/C=C/C/C=C/C/C=C/C/C=C/C/C=C/CCCC(=O)OC[C@@H](O)COP(=O)(O)OCC[N+](C)(C)C

The same reaction in each source database:
- BiGG: H+ + R total 2 position + 1-Eicosapentenoylglycerophosphocholine (Delta 5, 8, 11, 14, 17), Sn1-Lpc (20:5) = H2O H2O + Phosphatidylcholine (homo sapiens)

Names: Formation of 1-Eicosapentenoylglycerophosphocholine (Delta 5, 8, 11, 14, 17), Sn1-Lpc (20:5) by Phospholipase A2

Source identifiers: BiGG PCHOLN205_HSPLA2
MetaNetX MNXR160409
